MNXR134300: reaction in the MetaNetX namespace

Reaction: (2E)-geranyl diphosphate (MNXM100) = cis-trans-Iridodial (MNXM735329)
Not balanced or not checked.
Compounds:
- (2E)-geranyl diphosphate (MNXM100; chebi:58057), C10H17O7P2, charge -3, SMILES CC(C)=CCC/C(C)=C/COP(=O)([O-])OP(=O)([O-])[O-]
- cis-trans-Iridodial (MNXM735329; chebi:182940), C10H16O2, charge 0, SMILES C[C@H](C=O)[C@H]1CC[C@H](C)[C@H]1C=O

The same reaction in each source database:
- ModelSEED rxn01470: Geranyldiphosphate = Iridodial
